perfluorooctane sulfonic acid (part 1 of 2)
Rattus norvegicus, Comparative Toxicogenomics Database, MeSH C076994

Perfluorooctane sulfonic acid results in increased expression of mRNA:
- Abcb11, Abcc2, Abcd3, Abcg1, Acaa2, Acadl, Acadm, Acadvl, Acat1, Ache, Acox1, Acsl1, Acsl5, Adgrg1, Ampd3, Apoa2, Aqp3, C1s, C4a, C9, Cast, Ccnd3, Cd36, Cela1, Cntf, Colq, Cpt1a, Cpt1b, Cpt2, Crot, Csrp2, Cyp2b15, Cyp2j4, Cyp3a23-3a1, Cyp4a3, Cyp4b1, Dao, Decr1, Decr2, Dpysl3, Ebp, Elovl5, Elovl6, Fabp1, Fads1, Fads2, Fasn, Folr1, Gys2, Hadh, Hadha, Hadhb, Hemgn, Hmgcs2, Hsd17b4, Inhbe, Lpl, Mcm6, Mgll, Mir16-2, Nup153, Nup50, Optn, Pcsk6, Pctp, Phb1, Plpp2, Polg, Psmd1, Rab9a, Rdh7, Rere, Rgcc, Scd, Serpinb5, Sigmar1, Slc20a1, Slc22a7, Slc25a20, Slc27a2, Slc4a1, Smc1a, Srebf1, Sult1c3, Sult4a1, Tgfbi, Top1, Tyro3, Csde1 (PMID 18692542)
- Actn3, Art3, Aspn, Ccl20, Ckm, Col17a1, Cox6a2, Cox8b, Csrp3, Ctsk, Cyp2f4, Dapl1, Dcn, Eef1a2, Fabp4, Fgfbp1, Itm2a, Lcn12, Lum, Mfap5, Myh7, Myog, Myoz2, Nppb, Orm1, Ptgis, Satb1, Scgb3a1, Scnn1a, Sh3bgr, Smyd1, Spock2, Spp1, Tmod1, Tnnc1, Tnnt2, Tpm1, Trim54, Tp63 (PMID 22237054)
- Mir1, Mir133a1, Mir133b, Mir144, Mir150, Mir17, Mir188, Mir199a2, Mir200c, Mir206, Mir21, Mir215, Mir218-2, Mir292, Mir296, Mir297, Mir324, Mir335, Mir336, Mir338, Mir345, Mir484, Mir497, Mir532, Mir542, Mir543, Mir551b, Mir628, Mir652, Mir673, Mir674, Mir742, Mir760, Mir764 (PMID 24420840)
- Abcc3, Acsl4, Adh4, Adh7, Akr7a3, Aldh1a7, Aldh1l1, Alpl, Cidea, Cyp2b2, CYP2C37, Cyp4a1, Enpp2, Ephx1, Ephx2, Gpd1, Gsta5, Nr1d1, Nr1d2, Pex11a, Slco1a4, Sod1, Spink1, Suclg1, UGT1A6, Ugt2b1 (PMID 19162173)
- Abcc6, Acaa1a, Acot1, Acot2, Aldh1a1, Ces2, Cyp17a1, Cyp3a18, Cyp3a2, Ech1, Eci1, Ehhadh, Hdc, Olr59, Pola2, Resp18, Scd2, Tsx (PMID 16221955)
- Camk2g, Cckbr, Cdh22, Gabrd, Itpka, Itpr1, Map2k1, Map2k2, Ppp3ca, Ppp3r1, S1pr1, Slc25a5, Sstr2, Thrb, Trhr, Vdac3 (PMID 20136073)
- Cdh2, Col1a1, Fn1, Havcr1, Lcn2, Snai1, Tgfb1, Vim (PMID 28973641)
- Atf4, Atf6, CXCL8, Hmgb1, Tnf, Xbp1 (PMID 37955688)
- Abcg5, Cyp2c6, Gk, Gpam, Pdk4 (PMID 21723365)
- Cyp11a1, Hsd17b1, Hsd17b3, Hsd3b1, Star (PMID 37148813)
- Bax, Casp3, Casp9, Tp53 (PMID 24616003)
- Bdnf, Gap43, Klf9, Ncam1 (PMID 21436126)
- Calm2, Camk2a, Creb1, Grin2b (PMID 19756518)
- Ccn2, Egfr, Ucp1, Ucp3 (PMID 21251948)
- Dnaja2, Hsp90aa1, Hspa8 (PMID 21318169)
- Nos1, Nos2, Pomc (PMID 24440345)
- Atg12, Atg5 (PMID 27825932)
- Fos, Jun (PMID 20127074)
- Me1, UGT1A (PMID 18063289)
- Pparg, Ucp2 (PMID 23500012)
- Adarb1 (PMID 30508566)
- Cyp4a1 (PMID 18923995)
- Gstp1 (PMID 20621739)
- Hhex (PMID 22071372)
- Mapt (PMID 27018931)
- Mir155 (PMID 26844784)
- Nr3c1 (PMID 24218149)
- SLCO1A2 (PMID 21046362)
- Ttr (PMID 19924978)
- Ugt1a1 (PMID 19045937)

Perfluorooctane sulfonic acid results in decreased expression of mRNA:
- Abcb4, Abcc6, Acp3, Acsm2, Adipor2, Adra1b, Agtr1a, Agxt, Ahr, Akr1c12, Anpep, Atp1a1, Atp2b2, Atrn, Avpr1a, Bcar1, Bmal1, Cacnb2, Ccl5, Cd14, Cd82, Cilk1, Clu, Cmtm6, Cpa1, Crip2, Cth, Ctsc, Cyp2f4, Cyp4f6, Ddah1, Dhcr7, Dpy19l1, Dusp1, Dusp6, Ern1, Faah, Fabp7, Fasn, Fkbp4, G6pc1, Galt, Gata6, Gck, Gckr, Gpx2, Gstm2, Gulo, Hal, Hgf, RT1-DMa, RT1-DMb, Hsd17b6, Ifitm3, Igfbp3, Igha, Insig1, Irf1, Kcnh7, Kcnn2, Kdr, Kynu, Litaf, Lox, Mmp14, Mpdz, Nat8b, Nfyb, Nrp1, Pde2a, Pdia3, Pdia6, Pklr, Pld1, Plin2, Pnrc1, Polr3k, Ppox, Ppp1r3b, Ppp2r5a, Prkab1, Ptms, Ptprf, Pygl, Rara, Rbm39, Rfc1, Rpp21, Rxrg, Serpina6, Slc16a1, Slc17a1, Slc35b1, Slc6a6, Smad7, Smc4, Snrnp70, Sorbs2, Spint2, Srebf1, Ss18, Ssr3, Sult2a2, Svil, Tecr, Tjp1, Tkt, Tle5, Tsc22d1, Tuba4a, Tubb4b, Zfp386 (PMID 19162173)
- Adcy3, Alcam, Angptl2, Anxa4, Anxa5, Aox1, Aqp8, Aqp9, Arf3, Aspa, Ass1, Bmp15, Cd24, Cd63, Cd9, Cdkn1c, Cdo1, Cdx2, Cfd, Cfl1, Cited2, Ckb, Cltrn, Cnp, Cxcr4, Cyp2t1, Cyp4f1, Dbn1, Ddc, Ddit4, Ddr1, Dio1, Ecel1, Erbb2, Fads3, Fcna, Gas6, Gfra2, Ggh, Gnmt, Gpt, Hnf4a, Hp, Ifitm2, Igfals, Lst1, Mapk8ip1, Mdk, Mmp2, Muc4, Mug1, Ngef, Nqo1, Nr3c1, Orm1, Pbld1, Pde3a, Plaat3, Plk2, Prom1, Ptgis, Ptgr1, Ptprz1, Rgs2, Rps27, Rt1-ec2, Selenbp1, Serpina10, Serpina3n, Slc15a2, Slc1a3, Slc30a2, Slc9a3, Slco1a1, Spin2b, Sqstm1, Tcn2, Tesk1, Tnni1, Xpnpep2 (PMID 18692542)
- Apoa4, Atp1a2, Cebpd, Cplx1, Cript, Cyp7a1, Gata4, Padi3, Phkg2, Ppp2r2a, Prdx6, Prph, RT1-Bb, Selenow, Slc6a12, Syk (PMID 16221955)
- Atp1a3, Atp5f1e, Atp5me, Atp5po, Slc25a10, Slc25a29, Slc25a3, Slc25a4 (PMID 21251948)
- Adora1, Aplnr, F2r, Plcd4, Ppp1ca, Ptk2, Tspo (PMID 20136073)
- Mir1224, Mir192, Mir26a1, Mir347, Mir363, Mir451a (PMID 24420840)
- Cps1, Otc, Slc2a2 (PMID 21723365)
- Fdft1, Hadha, Hadhb (PMID 22071372)
- Glul, Slc1a2, Slc38a3 (PMID 27825932)
- Calm2, Grin2b (PMID 19756518)
- Fam111a, Tagln (PMID 22237054)
- Gria1, Grip1 (PMID 30508566)
- Slc1a4, Srr (PMID 31004706)
- Bcl2 (PMID 24616003)
- Crh (PMID 24440345)
- Crhr1 (PMID 29807116)
- Cyp19a1 (PMID 37148813)
- Drd1 (PMID 26529483)
- Gria2 (PMID 27155986)
- Keap1 (PMID 20621739)

Perfluorooctane sulfonic acid results in increased expression of protein:
- Cd68, Gpt, Nlrp3, Pink1, Prkn (PMID 39894534)
- Bax, Casp3, Casp9, Tp53 (PMID 24616003)
- Gfap, Il1b, S100b, Tnf (PMID 20937303)
- Atp6v0a1, Dao, Gja1 (PMID 31004706)
- Bdnf, Gap43, Ncam1 (PMID 21436126)
- Cdh2, Snai1, Vim (PMID 28973641)
- Atf4, Ddit3 (PMID 37955688)
- Bcl2, Bcl2l11 (PMID 31588057)
- Camk2a, Creb1 (PMID 20127074)
- Egfr, Ucp3 (PMID 21251948)
- App (PMID 27018931)
- Cyp4a1 (PMID 21467747)
- Dnmt3a (PMID 20621739)
- Rela (PMID 34990082)

Perfluorooctane sulfonic acid affects the expression of mRNA:
- Cpt1a, Cyp2b3, Cyp3a23-3a1, Cyp4a3, Dio3, Gsr, Hmox1, Nqo1, Serpina1, Txnrd1 (PMID 17383973)
- Cnp, Grin1, Hcrtr1, Lpar1, Prkcg, Pth1r, S1pr5, Syp, Ttr (PMID 20136073)
- Fabp5, Olr59, Onecut1, Tmt1b, Wee1 (PMID 19162173)
- Mir125a, Mir23a, Mir25, Mir494 (PMID 24420840)
- Apoa4, Pax8 (PMID 22071372)
- Dio1 (PMID 19045937)
- Drd2 (PMID 26529483)
- Mc2r (PMID 24440345)

Perfluorooctane sulfonic acid results in decreased expression of protein:
- Bdnf, Gap43, Ncam1, Ngf (PMID 25524167)
- Atp2b2, Atp5f1e, Slc25a3 (PMID 21251948)
- Pald1, Pls3, Tjp1 (PMID 28439067)
- Crhr1, Nr3c1 (PMID 29807116)
- Hmox1, Nqo1 (PMID 26844784)
- Bcl2 (PMID 24616003)
- Cdh1 (PMID 28973641)
- Gria2 (PMID 27155986)
- Grin2b (PMID 19954077)
- Srr (PMID 31004706)
- Syn1 (PMID 20937303)

Perfluorooctane sulfonic acid results in decreased activity of protein:
- Akr1c14, Rdh16, Srd5a1 (PMID 28535922)
- Cat, Glul (PMID 27825932)
- Chat (PMID 12773772)
- Hmgcr (PMID 1327145)
- Hsd11b1 (PMID 22178014)
- Hsd17b3 (PMID 20619251)

Perfluorooctane sulfonic acid results in increased phosphorylation of protein:
- Mlkl, Ripk1, Ripk3 (PMID 39894534)
- Eif2ak3, Eif2s1 (PMID 37955688)

Perfluorooctane sulfonic acid analog results in increased expression of protein:
- Cyp2b1, Cyp2b2, Cyp3a23-3a1, Cyp4a1 (PMID 22245121)

Perfluorooctane sulfonic acid results in increased cleavage of protein:
- Casp1 (PMID 39894534)
- Casp3 (PMID 21467747)
- Parp1 (PMID 26844784)

Perfluorooctane sulfonic acid affects the expression of protein:
- Drd1, Drd2 (PMID 26529483)
- Syp (PMID 20937303)

Perfluorooctane sulfonic acid results in increased activity of protein:
- Mmp2, Mmp9 (PMID 28973641)
- Me1 (PMID 18063289)

Perfluorooctane sulfonic acid affects the localization of protein:
- Actr3, Pald1 (PMID 28439067)

Perfluorooctane sulfonic acid results in decreased expression of protein modified form:
- Akt1, Akt2 (PMID 28439067)

Perfluorooctane sulfonic acid results in decreased expression of:
- Gja1 (PMID 24169556)

Perfluorooctane sulfonic acid results in increased methylation of promoter:
- Gstp1 (PMID 20621739)

Perfluorooctane sulfonic acid results in increased secretion of protein:
- Hmgb1 (PMID 34990082)

Perfluorooctane sulfonic acid results in increased lipidation of protein:
- Map1lc3b (PMID 39894534)

Perfluorooctane sulfonic acid results in decreased phosphorylation of protein:
- Mapk8 (PMID 28973641)

Perfluorooctane sulfonic acid results in decreased secretion of protein:
- Pomc (PMID 24440345)

Perfluorooctane sulfonic acid binds to protein:
- Pparg (PMID 35752307)

Perfluorooctane sulfonic acid results in decreased acetylation of protein:
- Pparg (PMID 28973641)

Interactions in context:
- [perfluorooctane sulfonic acid results in increased activity of PPARA protein] which results in increased expression of ACAA1A mRNA (PMID 15071170)
- [perfluorooctane sulfonic acid results in increased activity of PPARA protein] which results in increased expression of ACAA1A protein (PMID 15071170)
- [perfluorooctane sulfonic acid results in increased activity of PPARA protein] which results in increased expression of ACOX1 protein (PMID 15071170)
- 2,3-dioxo-6-nitro-7-sulfamoylbenzo(f)quinoxaline promotes the reaction [perfluorooctane sulfonic acid results in increased expression of ADARB1 mRNA] (PMID 30508566)
- 7-methyl-5-(1-((3-(trifluoromethyl)phenyl)acetyl)-2,3-dihydro-1H-indol-5-yl)-7H-pyrrolo(2,3-d)pyrimidin-4-amine inhibits the reaction [perfluorooctane sulfonic acid results in increased expression of ATF4 protein] (PMID 37955688)
- FOXO3 protein affects the reaction [perfluorooctane sulfonic acid results in increased expression of BCL2L11 protein] (PMID 31588057)
- [2,2',4,4'-tetrabromodiphenyl ether co-treated with perfluorooctane sulfonic acid] results in increased expression of BDNF protein (PMID 21436126)
- 2,2',4,4'-tetrabromodiphenyl ether inhibits the reaction [perfluorooctane sulfonic acid results in increased expression of BDNF mRNA] (PMID 21436126)
- 2,2',4,4'-tetrabromodiphenyl ether inhibits the reaction [perfluorooctane sulfonic acid results in increased expression of BDNF protein] (PMID 21436126)
- 2,2',4,4'-tetrabromodiphenyl ether promotes the reaction [perfluorooctane sulfonic acid results in increased expression of BDNF mRNA] (PMID 21436126)
- 2,2',4,4'-tetrabromodiphenyl ether promotes the reaction [perfluorooctane sulfonic acid results in increased expression of BDNF protein] (PMID 21436126)
- 7-methyl-5-(1-((3-(trifluoromethyl)phenyl)acetyl)-2,3-dihydro-1H-indol-5-yl)-7H-pyrrolo(2,3-d)pyrimidin-4-amine inhibits the reaction [perfluorooctane sulfonic acid results in increased cleavage of CASP3 protein] (PMID 37955688)
- benzoylcarbonyl-aspartyl-glutamyl-valyl-aspartyl-fluoromethyl ketone inhibits the reaction [perfluorooctane sulfonic acid results in increased cleavage of CASP3 protein] (PMID 37955688)
- GSDME protein affects the reaction [perfluorooctane sulfonic acid results in increased cleavage of CASP3 protein] (PMID 37955688)
- Carnitine inhibits the reaction [perfluorooctane sulfonic acid results in decreased expression of CDH1 protein] (PMID 28973641)
- Carnitine inhibits the reaction [perfluorooctane sulfonic acid results in increased expression of COL1A1 mRNA] (PMID 28973641)
- perfluorooctane sulfonic acid results in decreased expression of and results in decreased secretion of CRH protein (PMID 24440345)
- [Benzo(a)pyrene co-treated with perfluorooctane sulfonic acid] results in increased expression of CYP1A1 mRNA (PMID 39423996)
- 7-methyl-5-(1-((3-(trifluoromethyl)phenyl)acetyl)-2,3-dihydro-1H-indol-5-yl)-7H-pyrrolo(2,3-d)pyrimidin-4-amine inhibits the reaction [perfluorooctane sulfonic acid results in increased expression of DDIT3 protein] (PMID 37955688)
- [Benzo(a)pyrene co-treated with perfluorooctane sulfonic acid] results in increased expression of DHCR24 mRNA (PMID 39423996)
- [Benzo(a)pyrene co-treated with perfluorooctane sulfonic acid] results in increased expression of DHCR7 mRNA (PMID 39423996)
- perfluorobutanesulfonic acid affects the reaction [perfluorooctane sulfonic acid results in increased expression of EHHADH mRNA] (PMID 34695511)
- perfluorohexanesulfonic acid affects the reaction [perfluorooctane sulfonic acid results in increased expression of EHHADH mRNA] (PMID 34695511)
- perfluorooctane sulfonic acid affects the reaction [perfluorooctanoic acid results in increased expression of EHHADH mRNA] (PMID 34695511)
- [perfluorooctane sulfonic acid results in increased activity of PPARA protein] which results in increased expression of EHHADH mRNA (PMID 15071170)
- 7-methyl-5-(1-((3-(trifluoromethyl)phenyl)acetyl)-2,3-dihydro-1H-indol-5-yl)-7H-pyrrolo(2,3-d)pyrimidin-4-amine inhibits the reaction [perfluorooctane sulfonic acid results in increased phosphorylation of EIF2S1 protein] (PMID 37955688)
- perfluorooctane sulfonic acid results in increased expression of and affects the localization of FOXO3 protein (PMID 31588057)
- [2,2',4,4'-tetrabromodiphenyl ether co-treated with perfluorooctane sulfonic acid] results in increased expression of GAP43 mRNA (PMID 21436126)
- [2,2',4,4'-tetrabromodiphenyl ether co-treated with perfluorooctane sulfonic acid] results in increased expression of GAP43 protein (PMID 21436126)
- Gap 26 peptide inhibits the reaction [perfluorooctane sulfonic acid results in increased expression of GJA1 protein] (PMID 35934180)
- 2,3-dioxo-6-nitro-7-sulfamoylbenzo(f)quinoxaline inhibits the reaction [perfluorooctane sulfonic acid results in decreased expression of GRIA1 mRNA] (PMID 30508566)
- perfluorooctane sulfonic acid results in increased expression of and affects the localization of GRIA1 protein (PMID 30508566)
- perfluorooctane sulfonic acid results in increased expression of and affects the localization of GRIA2 protein (PMID 30508566)
- perfluorooctane sulfonic acid results in increased expression of and affects the localization of GRIA2 protein modified form (PMID 30508566)
- 2,3-dioxo-6-nitro-7-sulfamoylbenzo(f)quinoxaline inhibits the reaction [perfluorooctane sulfonic acid results in decreased expression of GRIP1 mRNA] (PMID 30508566)
- 7-methyl-5-(1-((3-(trifluoromethyl)phenyl)acetyl)-2,3-dihydro-1H-indol-5-yl)-7H-pyrrolo(2,3-d)pyrimidin-4-amine inhibits the reaction [perfluorooctane sulfonic acid results in increased cleavage of GSDME protein] (PMID 37955688)
- 7-methyl-5-(1-((3-(trifluoromethyl)phenyl)acetyl)-2,3-dihydro-1H-indol-5-yl)-7H-pyrrolo(2,3-d)pyrimidin-4-amine inhibits the reaction [perfluorooctane sulfonic acid results in increased expression of GSDME protein] (PMID 37955688)
- benzoylcarbonyl-aspartyl-glutamyl-valyl-aspartyl-fluoromethyl ketone inhibits the reaction [perfluorooctane sulfonic acid results in increased cleavage of GSDME protein] (PMID 37955688)
- GSDME protein affects the reaction [perfluorooctane sulfonic acid results in increased cleavage of PARP1 protein] (PMID 37955688)
- perfluorooctane sulfonic acid results in increased expression of and results in increased cleavage of GSDME protein (PMID 37955688)
- [Benzo(a)pyrene co-treated with perfluorooctane sulfonic acid] results in increased expression of HMGCS1 mRNA (PMID 39423996)
- [Benzo(a)pyrene co-treated with perfluorooctane sulfonic acid] results in increased expression of HSD17B8 mRNA (PMID 39423996)
- [2,2',4,4'-tetrabromodiphenyl ether co-treated with perfluorooctane sulfonic acid] results in increased expression of KLF9 mRNA (PMID 21436126)
- [perfluorooctane sulfonic acid co-treated with Dietary Fats] results in increased expression of LEP protein (PMID 34464680)
- [perfluorooctane sulfonic acid co-treated with perfluorooctanoic acid co-treated with perfluorohexanesulfonic acid co-treated with Dietary Fats] results in increased expression of LEP protein (PMID 34464680)
- [perfluorooctane sulfonic acid co-treated with perfluorooctanoic acid co-treated with perfluorohexanesulfonic acid] promotes the reaction [Dietary Fats results in increased expression of LEP protein] (PMID 34464680)
- perfluorooctane sulfonic acid inhibits the reaction [Dietary Fats results in increased expression of LEP protein] (PMID 34464680)
- [perfluorooctanoic acid co-treated with perfluorooctane sulfonic acid co-treated with perfluorohexanesulfonic acid] inhibits the reaction [Dietary Fats results in increased expression of LEP protein] (PMID 34464680)
- perfluorooctane sulfonic acid results in increased expression of and results in increased phosphorylation of MAPT protein (PMID 27018931)
- [2,2',4,4'-tetrabromodiphenyl ether co-treated with perfluorooctane sulfonic acid] results in increased expression of NCAM1 mRNA (PMID 21436126)
- [2,2',4,4'-tetrabromodiphenyl ether co-treated with perfluorooctane sulfonic acid] results in increased expression of NCAM1 protein (PMID 21436126)
- perfluorooctane sulfonic acid results in decreased expression of and affects the localization of and results in decreased activity of NFE2L2 protein (PMID 26844784)
- perfluorooctane sulfonic acid results in decreased expression of and results in decreased phosphorylation of NOS3 protein (PMID 32980420)
- AKT activator SC79 inhibits the reaction [perfluorooctane sulfonic acid results in decreased expression of PALD1 protein] (PMID 28439067)
- benzoylcarbonyl-aspartyl-glutamyl-valyl-aspartyl-fluoromethyl ketone inhibits the reaction [perfluorooctane sulfonic acid results in increased cleavage of PARP1 protein] (PMID 37955688)
- AKT activator SC79 inhibits the reaction [perfluorooctane sulfonic acid results in decreased expression of PLS3 protein] (PMID 28439067)
- perfluorooctane sulfonic acid promotes the reaction [Carbon Tetrachloride results in increased expression of RELA protein] (PMID 34990082)
- perfluorooctane sulfonic acid affects the localization of and results in increased expression of and results in increased activity of and results in decreased phosphorylation of SIRT1 protein (PMID 28973641)
- SLC10A1 protein results in increased transport of perfluorooctane sulfonic acid (PMID 26001962)
- perfluorooctane sulfonic acid inhibits the reaction [SLC5A5 protein results in increased uptake of Iodides] (PMID 32065294)
- SLCO1A1 protein results in increased transport of perfluorooctane sulfonic acid (PMID 28013215)
- SLCO1A5 protein results in increased transport of perfluorooctane sulfonic acid (PMID 28013215)
- SLCO1B2 protein results in increased transport of perfluorooctane sulfonic acid (PMID 28013215)
- SLCO2B1 protein results in increased transport of perfluorooctane sulfonic acid (PMID 28013215)
- Carnitine inhibits the reaction [perfluorooctane sulfonic acid results in increased expression of SNAI1 protein] (PMID 28973641)
- Carnitine inhibits the reaction [perfluorooctane sulfonic acid results in increased expression of TGFB1 mRNA] (PMID 28973641)
- [2,2',4,4'-tetrabromodiphenyl ether co-treated with perfluorooctane sulfonic acid] results in increased expression of THRB mRNA (PMID 21436126)
- AKT activator SC79 inhibits the reaction [perfluorooctane sulfonic acid results in decreased expression of TJP1 protein] (PMID 28439067)
- Carnitine inhibits the reaction [perfluorooctane sulfonic acid results in decreased expression of TJP1 protein] (PMID 28973641)
- 2-chloro-5-nitrobenzanilide inhibits the reaction [perfluorooctane sulfonic acid results in increased expression of UCP2 mRNA] (PMID 23500012)
- Carnitine inhibits the reaction [perfluorooctane sulfonic acid results in increased expression of VIM protein] (PMID 28973641)

Effects on cell and tissue processes:
- MIR135B mRNA promotes the reaction [perfluorooctane sulfonic acid affects actin cytoskeleton organization], in Sertoli Cells (PMID 24169556)
- perfluorooctane sulfonic acid affects actin cytoskeleton organization, in Sertoli Cells (PMID 24169556)
- PTK2 protein modified form inhibits the reaction [perfluorooctane sulfonic acid affects actin cytoskeleton organization], in Sertoli Cells (PMID 24169556)
- FOXO3 protein affects the reaction [perfluorooctane sulfonic acid results in increased apoptotic process], in PC12 Cells (PMID 31588057)
- perfluorooctane sulfonic acid results in increased apoptotic process, in Heart (PMID 24616003)
- perfluorooctane sulfonic acid results in increased apoptotic process, in Hippocampus, Neurons, Cells, Cultured (PMID 27825932)
- perfluorooctane sulfonic acid results in increased apoptotic process, in PC12 Cells (PMID 31588057)
- perfluorooctane sulfonic acid results in increased apoptotic process, in Liver (PMID 39894534)
- 1,1'-diheptyl-4,4'-bipyridinium inhibits the reaction [perfluorooctane sulfonic acid affects calcium ion homeostasis], in Cerebral Cortex, Microsomes (PMID 30056177)
- perfluorooctane sulfonic acid affects calcium ion homeostasis, in Cerebral Cortex, Microsomes (PMID 30056177)
